Caption: mCRP-induced activation of innate immunity and inflammatory pathways. Pathway legend: The schematic depicts the role of mCRP in activating macrophages through binding to integrin α5β3 and Fcγ receptors (FcγRs), leading to AKT pathway activation. This results in the upregulation of pro-inflammatory cytokines (IL-1, IL-6, IL-α) and chemokines, the recruitment of monocytes, neutrophils, and T cells and the enhancement of phagocytic activity. The inflammatory response is further sustained by increased vascular permeability (edema) and the release of prostaglandins, leukotrienes, and nitric oxide
Paper: mCRP-Associated Vascular Pathophysiology in Progression and Outcome of Intracerebral Hemorrhage. Gabriela Șalari, et al. Int J Mol Sci. 2025 Jul;26(13). PMC12249605, F1
Pathway figure: mCRP-induced activation of innate immunity and inflammatory pathways
